Larocque2014 - Metabolic reconstruction of Clostridium difficile pathogenic strain 630 (iMLTC806cdf) (BioModels MODEL1409240004): Vitamin B6 metabolism
Organism: Clostridioides difficile 630
7 reactions.

1. pyridoxamine:pyruvate aminotransferase, EC 2.6.1.30
   pyruvate + pyridoxamine <=> L-alanine + pyridoxal  (cytosol)

2. Pyridoxine:NADP+ 4-oxidoreductase, EC 1.1.1.65
   H+ + NADPH + pyridoxal => NADP+ + pyridoxine  (cytosol)

3. pyridoxamine:oxaloacetate aminotransferase, EC 2.6.1.31
   oxaloacetate + pyridoxamine <=> L-aspartate + pyridoxal  (cytosol)

4. pyridoxal kinase, EC 2.7.1.35
   ATP + pyridoxal => ADP + pyridoxal 5'-phosphate  (cytosol)

5. Pyridoxamine-5'-phosphate:2-oxoglutarate aminotransferase, EC 2.6.1.54
   pyruvate + pyridoxamine 5'-phosphate <=> D-alanine + pyridoxal 5'-phosphate  (cytosol)

6. Pyridoxamine-5'-phosphate:2-oxoglutarate aminotransferase (D-glutamate-forming), EC 2.6.1.54
   2-oxoglutarate + pyridoxamine 5'-phosphate <=> D-glutamate + pyridoxal 5'-phosphate  (cytosol)

7. pyridoxal kinase, EC 2.7.1.35
   ATP + pyridoxamine => ADP + pyridoxamine 5'-phosphate  (cytosol)